MNXR131392: reaction in the MetaNetX namespace

Reaction: GMP (MNXM1101285) + L-tryptophanamide (MNXM4646) = [2-(3-Indolyl)1(S)-carbamoylethyl]phosphoramidic acid 5'-guanosyl ester (MNXM166734) + H2O (WATER)
Not balanced or not checked.
Compounds:
- GMP (MNXM1101285; chebi:58115), C10H12N5O8P, charge -2, SMILES NC1=NC2=C(N=CN2[C@@H]2O[C@H](COP(=O)([O-])[O-])[C@@H](O)[C@H]2O)C(=O)N1
- L-tryptophanamide (MNXM4646; chebi:57803), C11H14N3O, charge 1, SMILES NC(=O)[C@@H]([NH3+])CC1=CNC2=C1C=CC=C2
- [2-(3-Indolyl)1(S)-carbamoylethyl]phosphoramidic acid 5'-guanosyl ester (MNXM166734; sabiorkM:27817)
- H2O (WATER; mnx:WATER), H2O, charge 0, SMILES [H]O[H]
EC numbers: 3

The same reaction in each source database:
- SABIO-RK 12587: H2O + [2-(3-Indolyl)1(S)-carbamoylethyl]phosphoramidic acid 5'-guanosyl ester = GMP + L-Tryptophanamide
